Pyruvate Metabolism in Shewanella oneidensis MR-1
Subsystem of OptFlux repository model iSO783, a genome-scale metabolic model of Shewanella oneidensis MR-1. It holds 6 reactions and 8 genes.

- Acetaldehyde + CoA + NAD+ => Acetyl CoA + H + Nicotinamide adenine dinucleotide reduced in the cytosol. acetaldehyde dehydrogenase acetylating (EC 1.2.1.10), encoded by SO2136.
- CoA + Pyruvate <=> Acetyl CoA + Formate in the cytosol. Formate C acetyltransferase (EC 2.3.1.54), encoded by SO2912 and SO2913.
- Acetyl CoA + Phosphate <=> Acetyl phosphate + CoA in the cytosol. phosphotransacetylase (EC 2.3.1.8), encoded by SO2916.
- Acetate + ATP <=> Acetyl phosphate + ADP in the cytosol. acetate kinase (EC 2.7.2.1), encoded by SO2915 or SO3613.
- Acetate + ATP + CoA => Acetyl CoA + AMP + Diphosphate in the cytosol. acetyl CoA synthetase (EC 6.2.1.1), encoded by SO2743.
- H + Nicotinamide adenine dinucleotide reduced + Pyruvate => D Lactate + NAD+ in the cytosol. D lactate dehydrogenase (EC 1.1.1.28), encoded by SO0968.